Wnt signaling pathwhay in cervical cancer
Second hit in cervical carcinogenesis process: involvement of wnt/beta catenin pathway. Carlos Perez-Plasencia, et al. Int Arch Med. 2008;1:10-10. PMC2491599, F3

Wnt signaling pathwhay in cervical cancer. Expression levels of some genes participating in the wnt/β-catenin signaling pathway are altered in CC. Interestingly, Planar Cell Polarity pathway (PCP) is present in normal epithelial cells but is down-regulated in CC. A possible mechanism to accomplish PCP down-regulation is the inactivation of sFRP transcription. Yellow boxes indicate a down-regulation of expression in tumor cervices' samples compared to normal cervices' samples. Red boxes indicate a higher gene expression in cervical carcinoma samples. Blue boxes show that a member of the indicated gene family is expressed in normal tissues, and another member of the same family in tumors. Green boxes indicate that the gene was not altered. Figure modified from Infect Agent Cancer. 2007; 2: 16.

Text mining of the figure suggests these Homo sapiens genes: NLK, FZD3, CAT, APC, RTE1, ROCK2
Text mining of the figure suggests these Mus musculus genes: Nlk, Fzd3, Apo, Cat, Apc, pcp, Rock2
